Organism: Homo sapiens
Source: CollecTRI2
Regulator class: other regulator or complex
Content: signed links from curated resources and from text mining of abstracts (ExTRI2); counts in brackets are statements of an increase or a decrease

Repressed targets (3):
- KIT (KIT proto-oncogene, receptor tyrosine kinase): SIGNOR (0 up, 3 down); PMID 27858941
- PROX1 (prospero homeobox 1): SIGNOR (0 up, 3 down); PMID 27476001
- ZEB1 (zinc finger E-box binding homeobox 1): SIGNOR (0 up, 3 down); PMID 27858941

Regulator: DAB2IP (DAB2 interacting protein)
